Causal activity model. Organism: Mus musculus.

1. activity of Bcl2l13 [mutant phenotype: PMID 31266807]
   occurs in: ear mesenchyme [PMID 31266807]
   is causally upstream of or within fat cell differentiation [mutant phenotype: PMID 31266807]

2. activity of Bcl2l13 [mutant phenotype: PMID 31266807]
   occurs in: mitochondrion [PMID 31266807]
   is causally upstream of or within oxidative phosphorylation [mutant phenotype: PMID 31266807]

3. activity of Bcl2l13 [mutant phenotype: PMID 31266807]
   occurs in: ear mesenchyme [PMID 31266807]
   is causally upstream of or within mitophagy [mutant phenotype: PMID 31266807]

4. activity of Bcl2l13 [direct assay: PMID 31266807]
   is causally upstream of or within mitochondrion organization [direct assay: PMID 31266807]

5. activity of Bcl2l13 [direct assay: PMID 31266807]
   occurs in: ear mesenchyme [PMID 31266807]

6. activity of Bcl2l13 [mutant phenotype: PMID 31266807]
   is causally upstream of or within apoptotic process [mutant phenotype: PMID 31266807]

7. activity of Bcl2l13 [mutant phenotype: PMID 31266807]
   is causally upstream of or within step 8 (glycolytic process) [mutant phenotype: PMID 31266807]

8. glycolytic process

9. activity of Bcl2l13 [mutant phenotype: PMID 31266807]
   is causally upstream of or within, positive effect (+) fat cell differentiation [mutant phenotype: PMID 31266807]

Gene products: Bcl2l13

Model: Bcl2l13 mouse PMID:31266807